DHX33: innate immunity interactions
Curated in InnateDB. Organism: Homo sapiens.

Complex of 3 interactors (physical association). anti bait coimmunoprecipitation, monocyte, peripheral blood, PMID 23871209
Complex of 3 interactors (physical association). coimmunoprecipitation, monocyte, peripheral blood, PMID 25816776
DHX33 interacts with ELAVL1 (physical association; DHX33 rna). anti bait coimmunoprecipitation, epithelial cell, cervical cancer cell line, PMID 19322201